# Nucleosome, variant H3.2-H2A.2-H2B.1
Organism: Mus musculus
Complex Portal accession: CPX-5713
Assembly: Heterooctamer

Nucleosomes wrap and compact DNA into chromatin, limiting DNA accessibility to the cellular machineries which require DNA as a template. Histones thereby play a central role in transcription regulation, DNA repair, DNA replication and chromosomal stability.

Properties: 1.65 tight superhelical turns of 147 base pairs of DNA are wrapped around a histone octamer to form the nucleosome core. The H3-H4 heterodimers pair to form a tetramer through interactions of a four-helix bundle (alpha2 and alpha3 of H3 from each dimer). The association of this (H3-H4)2 tetramer with DNA is the first step in nucleosome assembly. Each H2A-H2B heterodimer binds to the (H3-H4)2 tetramer via another, homologous, four-helix bundle (alpha2 and alpha3 from both H2B and H4), joining the H2B and H4 histone folds

Gene Ontology: chromatin organization (GO:0006325); nucleosome (GO:0000786)

Components:
H2ac6 (Histone H2A type 1-C, UniProt C0HKE2), 2 copies
double-stranded DNA (CHEBI:4705), 1 copy
H2bc7 (Histone H2B type 1-F/J/L, UniProt P10853), 2 copies
H4c1 (Histone H4, UniProt P62806), 2 copies
H3c2 (Histone H3.2, UniProt P84228), 2 copies

Evidence: biological system reconstruction evidence based on orthology evidence used in manual assertion (ECO:0005544)
References: PMID 26694698